Transport systems of one family in the Transporter Classification Database (Phosphotransfer-driven Group Translocators).

Galactitol PTS porter, GatABC. A mutation in GatC allows it to transport glucose (Jeong et al. 2025).
Example: Galactitol IIC-IIB-IIA complex of E. coli [Bacteria]
Substrates: galactitol
Proteins: gatB (P37188) - PTS system galactitol-specific EIIB component - Escherichia coli (strain K12) - Cytoplasm; gatA (P69828) - PTS system galactitol-specific EIIA component - Escherichia coli (strain K12) - Cytoplasm; gatC (P69831) - PTS system galactitol-specific EIIC component - Escherichia coli (strain K12) - 11 TMS - Cell inner membrane / Multi-pass membrane protein
PMIDs: 7772602, 9278503, 16738553, 9097040, 9868784, 16079137, 15919996

Pentitol [arabitol (arabinitol, lyxitol)/xylitol] PTS permease, IICBA (encoded within an operon that also encodes a polyol-P dehydrogenase, a ribose-5-P isomerase, a ribulose 5-P-3-epimerase, and a BlgG-type PTS antiterminator) (Saklani-Jusforgues et al., 2001; Kentache et al. 2016).
Example: Arabitol/xylitol IIC-IIB-IIA complex of Listeria monocytogenes IIC (Q71WA6) IIB (Q71WA5) IIA (Q71WA4) [Bacteria]
Substrates: xylitol, arabinitol
Proteins: Q71WA4 - PTS system, IIA component - Listeria monocytogenes; Q71WA5 - Putative PTS system, galactitol-specific, IIB component - Listeria monocytogenes; Q71WA6 - PTS system, galactitol-specific, IIC component - Listeria monocytogenes serotype 4b (strain F2365) - 11 TMS
PMIDs: 15115801

Paralogous system of the E. coli galactitol PTS permease system, SgcABC (SgcC is annotated as a KpLE2 phage-like element).
Example: SgcABC of E. coli SgcA (P39363) SgcB (P58035) SgcC (P39365) [Bacteria]
Substrates: pentitol 1.A.165.1..1 CHEBI:24870;ion
Proteins: sgcA (P39363) - Putative phosphotransferase IIA component SgcA - Escherichia coli (strain K12) - Cytoplasm; sgcC (P39365) - Putative permease IIC component - Escherichia coli (strain K12) - 11 TMS; sgcB (P58035) - Putative phosphotransferase enzyme IIB component SgcB - Escherichia coli (strain K12) - Cytoplasm
PMIDs: 7610040, 9278503, 16738553, 15919996

Paralogous system of the E. coli galactitol PTS permease system, PTS-galactitol family (Pgf).
Example: PgfABC of E. coli PgfA (Q8FCM6) PgfB (Q8FCM5) PgfC (Q8FCM4) [Bacteria]
Substrates: galactitol
Proteins: Q8FCM4 - PTS system, galactitol-specific IIC component - Escherichia coli O6 - 11 TMS - Cell inner membrane / Multi-pass membrane protein; Q8FCM5 - Putative phosphotransferase system enzyme subunit - Escherichia coli O6 - Cell inner membrane / Multi-pass membrane protein; Q8FCM6 - Putative phosphotransferase system enzyme subunit - Escherichia coli O6 - Cell inner membrane / Multi-pass membrane protein
PMIDs: 12471157

Galactitol enzyme II complex, IIAGat - IIBGat - IICGat (based on homology)
Example: Galactitol-specific enzyme II complex, IIA - IIB - IIC of Haloferax volcanii IIA (D4GUP9) IIB (D4GUQ1) IIC (D4GUQ0) [Archaea]
Substrates: galactitol
Proteins: HVO_RS14800 (D4GUP9) - PTS system, galactitol-specific enzyme II, A component, putative - Haloferax volcanii (strain ATCC 29605 / DSM 3757 / JCM 8879 / NBRC 14742 / NCIMB 2012 / VKM B-1768 / DS2); HVO_RS14810 (D4GUQ1) - Presumptive arabitol PTS enzyme IIB - Haloferax volcanii (strain ATCC 29605 / DSM 3757 / JCM 8879 / NBRC 14742 / NCIMB 2012 / VKM B-1768 / DS2); D4GUQ0 - PTS system, galactitol-specific enzyme II, C component - Haloferax volcanii (strain ATCC 29605 / DSM 3757 / JCM 8879 / NBRC 14742 / NCIMB 2012 / VKM B-1768 / DS2) - 11 TMS
PMIDs: 20333302

Putative galactitol Enzyme II complex of the PTS (IIAgat, IIBgat, IICgat)
Example: Galactitol Enzyme II complex of Leptotrichia hofstadii IIAgat, 151 aas IIBgat, 91 aas IICgat, 444 aas [Fusobacteria]
Substrates: galactitol
Proteins: C9MZ76 - Phosphoenolpyruvate-dependent sugar phosphotransferase system, EIIA 2 - Leptotrichia hofstadii F0254; C9MZ78 - PTS system, Lactose/Cellobiose specific IIB subunit - Leptotrichia hofstadii F0254; C9MZ79 - PTS system Galactitol-specific IIC component - Leptotrichia hofstadii F0254 - 11 TMS

Putative pentitol PTS permease, IIABC. Induced by arabitol, but this pentitol did not appear to be a substrate. Encoded within an operon that also encodes a putative polyol-P dehydrogenase and enzymes of the pentose phosphate pathway (PPP) (Kentache et al. 2016).
Example: Putative pentitol group translocator of Listeria monocytogenes IIA, 155 aas IIB, 97 aas IIC, 423 aas
Substrates: pentitol
Proteins: lmo0503 (Q8Y9M3) - Lmo0503 protein - Listeria monocytogenes serovar 1/2a (strain ATCC BAA-679 / EGD-e); lmo0507 (Q92EF3) - Lmo0507 protein - Listeria monocytogenes serovar 1/2a (strain ATCC BAA-679 / EGD-e); lmo0508 (Q8Y9L9) - Lmo0508 protein - Listeria monocytogenes serovar 1/2a (strain ATCC BAA-679 / EGD-e) - 11 TMS

Together, these records describe The PTS Galactitol (Gat) Family (TC 4.A.5).